Organism: Actinobacillus pleuropneumoniae serotype 3 (strain JL03)

Sub-pathway: precorrin-2 from uroporphyrinogen III
Step 1 of 1: Siroheme synthase, gene cysG (APJL_1886), UniProt B0BTC2, EC 2.1.1.107, 1.3.1.76, 4.99.1.4
  uroporphyrinogen III + 2 S-adenosyl-L-methionine = precorrin-2 + 2 S-adenosyl-L-homocysteine + H(+) [RHEA:32459]
  precorrin-2 + NAD(+) = sirohydrochlorin + NADH + 2 H(+) [RHEA:15613]
  siroheme + 2 H(+) = sirohydrochlorin + Fe(2+) [RHEA:24360]
  Evidence for the pathway: by sequence model

Sub-pathway: sirohydrochlorin from precorrin-2
Step 1 of 1: Siroheme synthase, gene cysG (APJL_1886), UniProt B0BTC2, EC 2.1.1.107, 1.3.1.76, 4.99.1.4
  uroporphyrinogen III + 2 S-adenosyl-L-methionine = precorrin-2 + 2 S-adenosyl-L-homocysteine + H(+) [RHEA:32459]
  precorrin-2 + NAD(+) = sirohydrochlorin + NADH + 2 H(+) [RHEA:15613]
  siroheme + 2 H(+) = sirohydrochlorin + Fe(2+) [RHEA:24360]
  Evidence for the pathway: by sequence model

Sub-pathway: siroheme from sirohydrochlorin
Step 1 of 1: Siroheme synthase, gene cysG (APJL_1886), UniProt B0BTC2, EC 2.1.1.107, 1.3.1.76, 4.99.1.4
  uroporphyrinogen III + 2 S-adenosyl-L-methionine = precorrin-2 + 2 S-adenosyl-L-homocysteine + H(+) [RHEA:32459]
  precorrin-2 + NAD(+) = sirohydrochlorin + NADH + 2 H(+) [RHEA:15613]
  siroheme + 2 H(+) = sirohydrochlorin + Fe(2+) [RHEA:24360]
  Evidence for the pathway: by sequence model

Pathway: siroheme biosynthesis (porphyrin-containing compound metabolism) in Actinobacillus pleuropneumoniae serotype 3 (strain JL03).
